Organism: Salmonella paratyphi A (strain AKU_12601)

Sub-pathway: 5-amino-1-(5-phospho-D-ribosyl)imidazole-4-carboxamide from 5-amino-1-(5-phospho-D-ribosyl)imidazole-4-carboxylate
Step 1 of 2: Phosphoribosylaminoimidazole-succinocarboxamide synthase, gene purC (SSPA0357), UniProt B5BB18, EC 6.3.2.6
  5-amino-1-(5-phospho-D-ribosyl)imidazole-4-carboxylate + L-aspartate + ATP = (2S)-2-[5-amino-1-(5-phospho-beta-D-ribosyl)imidazole-4-carboxamido]succinate + ADP + phosphate + 2 H(+) [RHEA:22628]
  Evidence for the pathway: by sequence model

Sub-pathway: 5-formamido-1-(5-phospho-D-ribosyl)imidazole-4-carboxamide from 5-amino-1-(5-phospho-D-ribosyl)imidazole-4-carboxamide (10-formyl THF route)
Step 1 of 1: Bifunctional purine biosynthesis protein PurH, gene purH (SSPA3728), UniProt B5BJS5, EC 2.1.2.3, 3.5.4.10
  (6R)-10-formyltetrahydrofolate + 5-amino-1-(5-phospho-beta-D-ribosyl)imidazole-4-carboxamide = 5-formamido-1-(5-phospho-D-ribosyl)imidazole-4-carboxamide + (6S)-5,6,7,8-tetrahydrofolate [RHEA:22192]
  IMP + H2O = 5-formamido-1-(5-phospho-D-ribosyl)imidazole-4-carboxamide [RHEA:18445]
  Evidence for the pathway: by sequence model

Sub-pathway: IMP from 5-formamido-1-(5-phospho-D-ribosyl)imidazole-4-carboxamide
Step 1 of 1: Bifunctional purine biosynthesis protein PurH, gene purH (SSPA3728), UniProt B5BJS5, EC 2.1.2.3, 3.5.4.10
  (6R)-10-formyltetrahydrofolate + 5-amino-1-(5-phospho-beta-D-ribosyl)imidazole-4-carboxamide = 5-formamido-1-(5-phospho-D-ribosyl)imidazole-4-carboxamide + (6S)-5,6,7,8-tetrahydrofolate [RHEA:22192]
  IMP + H2O = 5-formamido-1-(5-phospho-D-ribosyl)imidazole-4-carboxamide [RHEA:18445]
  Evidence for the pathway: by sequence model

Sub-pathway: N(2)-formyl-N(1)-(5-phospho-D-ribosyl)glycinamide from N(1)-(5-phospho-D-ribosyl)glycinamide (formate route)
Step 1 of 1: Formate-dependent phosphoribosylglycinamide formyltransferase, gene purT (SSPA0920), UniProt B5BH72, EC 6.3.1.21
  N(1)-(5-phospho-beta-D-ribosyl)glycinamide + formate + ATP => N(2)-formyl-N(1)-(5-phospho-beta-D-ribosyl)glycinamide + ADP + phosphate + H(+) [RHEA:24829]
  Function: Involved in the de novo purine biosynthesis. Catalyzes the transfer of formate to 5-phospho-ribosyl-glycinamide (GAR), producing 5-phospho-ribosyl-N-formylglycinamide (FGAR). Formate is provided by PurU via hydrolysis of 10-formyl-tetrahydrofolate.
  Evidence for the pathway: by sequence model

Sub-pathway: 5-amino-1-(5-phospho-D-ribosyl)imidazole from N(2)-formyl-N(1)-(5-phospho-D-ribosyl)glycinamide
Step 2 of 2: Phosphoribosylformylglycinamidine cyclo-ligase, gene purM (SSPA0344), UniProt B5BB05, EC 6.3.3.1
  2-formamido-N(1)-(5-O-phospho-beta-D-ribosyl)acetamidine + ATP = 5-amino-1-(5-phospho-beta-D-ribosyl)imidazole + ADP + phosphate + H(+) [RHEA:23032]
  Location: Cytoplasm
  Evidence for the pathway: by sequence model

Pathway: IMP biosynthesis via de novo pathway (purine metabolism) in Salmonella paratyphi A (strain AKU_12601).
